Pathway figure: Model for regulation of PtdIns(3,5)P2synthesis and degradation
Paper: Regulation of Fab1 Phosphatidylinositol 3-Phosphate 5-Kinase Pathway by Vac7 Protein and Fig4, a Polyphosphoinositide Phosphatase Family Member. Jonathan D. Gary, et al. Mol Biol Cell. 2002 Apr;13(4):1238-1251. PMC102265, F8
Automatic matches of the figure's words to Homo sapiens gene names (unchecked): FIG4

Caption: Model for regulation of PtdIns(3,5)P2synthesis and degradation. PtdIns is phosphorylated by the PtdIns 3-kinase Vps34 to generate PtdIns(3)P, which is essential for vacuolar protein sorting through interactions with FYVE and PX domain-containing proteins. PtdIns(3)P can be further phosphorylated by the PtdIns(3)P 5-kinase Fab1 to produce PtdIns(3,5)P2. Fab1 kinase activity is regulated by the upstream activator Vac7. The generation of PtdIns(3,5)P2 is essential for the maintenance of vacuolar size control and homeostasis through interactions with unknown effectors. Fig4, through its Sac1 polyphosphoinositide phosphatase domain, functions with Sj12 and Sjl3, in regulating PtdIns(3,5)P2 levels by mediating the turnover of this lipid.
